Enzyme: PKD1
Organism: Homo sapiens
Modification: phosphorylation
Protein name: Polycystin-1

Substrates and sites (the sources may list a subunit or partner of the modifying enzyme):
HDAC7: Ser194 [HPRD, PhosphoSite, phosphoELM]
HSPB1: Ser82 [HPRD, KEA, PhosphoSite, REACH, Sparser, phosphoELM; PMID 1332886, 15302935, 15728188, 16097034, 16565220, 16964243, 17081983, 1730670, 18088087, 7799959, 93076920, 28361035]
PI4KB: Ser294 [KEA; PMID 18669648]
PPP1R14A: Thr38 [HPRD, KEA, PhosphoSite, phosphoELM; PMID 11287002, 12030846, 12563012, 12604330, 15003508, 15184667, 15665049]
PRKD1: Ser205 [HPRD, KEA, PhosphoSite, phosphoELM; PMID 10867018, 15755722]; Ser738 [KEA; PMID 11741879]; Ser742 [KEA; PMID 11741879]; Ser910 [HPRD, KEA, PhosphoSite, Sparser, phosphoELM; PMID 10473617, 10867018, 11741879, 16563698, 28577984]
RIN1: Ser351 [HPRD, KEA, PhosphoSite, REACH, Sparser, phosphoELM; PMID 11784866, 12829240]